Curated chemical-gene interactions, Comparative Toxicogenomics Database
Organism: Rattus norvegicus

The compound results in increased expression of protein:
- App (PMID 19198858)

The compound affects the expression of protein:
- Atp2a2 (PMID 19198858)

Interactions in context:
- the compound inhibits the reaction [Thioacetamide results in increased expression of AFP protein] (PMID 29133031)
- the compound promotes the reaction [Doxorubicin inhibits the reaction [Thioacetamide results in increased expression of AFP protein]] (PMID 29133031)
- Doxorubicin promotes the reaction [the compound inhibits the reaction [Thioacetamide results in increased expression of AFP protein]] (PMID 29133031)
- the compound inhibits the reaction [Thioacetamide results in decreased expression of ALB protein] (PMID 29133031)
- Doxorubicin promotes the reaction [the compound inhibits the reaction [Thioacetamide results in decreased expression of ALB protein]] (PMID 29133031)
- the compound inhibits the reaction [MIR145 results in decreased expression of BAX protein] (PMID 29956747)
- the compound inhibits the reaction [Thioacetamide results in increased expression of BCL2 mRNA] (PMID 29133031)
- the compound promotes the reaction [Doxorubicin inhibits the reaction [Thioacetamide results in increased expression of BCL2 mRNA]] (PMID 29133031)
- Doxorubicin promotes the reaction [the compound inhibits the reaction [Thioacetamide results in increased expression of BCL2 mRNA]] (PMID 29133031)
- the compound inhibits the reaction [MIR145 results in decreased activity of CASP3 protein] (PMID 29956747)
- the compound inhibits the reaction [Thioacetamide results in decreased expression of CASP3 mRNA] (PMID 29133031)
- the compound promotes the reaction [Doxorubicin inhibits the reaction [Thioacetamide results in decreased expression of CASP3 mRNA]] (PMID 29133031)
- Doxorubicin promotes the reaction [the compound inhibits the reaction [Thioacetamide results in decreased expression of CASP3 mRNA]] (PMID 29133031)
- the compound inhibits the reaction [Thioacetamide results in decreased expression of CASP8 mRNA] (PMID 29133031)
- the compound promotes the reaction [Doxorubicin inhibits the reaction [Thioacetamide results in decreased expression of CASP8 mRNA]] (PMID 29133031)
- Doxorubicin promotes the reaction [the compound inhibits the reaction [Thioacetamide results in decreased expression of CASP8 mRNA]] (PMID 29133031)
- the compound inhibits the reaction [MIR145 results in decreased activity of CASP9 protein] (PMID 29956747)
- the compound inhibits the reaction [Thioacetamide results in decreased expression of CASP9 mRNA] (PMID 29133031)
- the compound promotes the reaction [Doxorubicin inhibits the reaction [Thioacetamide results in decreased expression of CASP9 mRNA]] (PMID 29133031)
- Doxorubicin promotes the reaction [the compound inhibits the reaction [Thioacetamide results in decreased expression of CASP9 mRNA]] (PMID 29133031)
- the compound inhibits the reaction [Thioacetamide results in increased activity of GPT protein] (PMID 29133031)
- the compound promotes the reaction [Doxorubicin inhibits the reaction [Thioacetamide results in increased activity of GPT protein]] (PMID 29133031)
- the compound promotes the reaction [Acrylamide results in increased expression of SQSTM1 protein] (PMID 33545342)
- the compound promotes the reaction [glycidamide results in increased expression of SQSTM1 protein] (PMID 33545342)
- the compound inhibits the reaction [Thioacetamide results in increased expression of TGFB1 mRNA] (PMID 29133031)
- the compound promotes the reaction [Doxorubicin inhibits the reaction [Thioacetamide results in increased expression of TGFB1 mRNA]] (PMID 29133031)
- Doxorubicin promotes the reaction [the compound inhibits the reaction [Thioacetamide results in increased expression of TGFB1 mRNA]] (PMID 29133031)
- the compound inhibits the reaction [Thioacetamide results in decreased expression of TNFSF10 mRNA] (PMID 29133031)
- the compound promotes the reaction [Doxorubicin inhibits the reaction [Thioacetamide results in decreased expression of TNFSF10 mRNA]] (PMID 29133031)
- Doxorubicin promotes the reaction [the compound inhibits the reaction [Thioacetamide results in decreased expression of TNFSF10 mRNA]] (PMID 29133031)

Effects on cell and tissue processes:
- the compound promotes the reaction [Acrylamide results in decreased cellular metabolic process], in PC12 Cells (PMID 33545342)
- the compound promotes the reaction [glycidamide results in decreased cellular metabolic process], in PC12 Cells (PMID 33545342)
- the compound results in decreased cellular metabolic process, in PC12 Cells (PMID 33545342)
- the compound inhibits the reaction [[Doxorubicin co-treated with Thioacetamide] results in decreased glutathione biosynthetic process], in Liver (PMID 29133031)
- the compound inhibits the reaction [Thioacetamide results in decreased glutathione biosynthetic process], in Liver (PMID 29133031)
- the compound inhibits the reaction [[Doxorubicin co-treated with Thioacetamide] results in increased lactate dehydrogenase activity], in Serum (PMID 29133031)
- the compound inhibits the reaction [Thioacetamide results in increased L-aspartate:2-oxoglutarate aminotransferase activity], in Serum (PMID 29133031)
- the compound inhibits the reaction [[Doxorubicin co-treated with Thioacetamide] results in increased lipid catabolic process], in Liver (PMID 29133031)
- the compound inhibits the reaction [Thioacetamide results in increased lipid catabolic process], in Liver (PMID 29133031)
- the compound results in decreased membrane lipid catabolic process, in Microsomes, Liver (PMID 2116696)
- the compound inhibits the reaction [MIR145 results in increased positive regulation of autophagy], in Myocytes, Cardiac, Cell Line (PMID 29956747)
- the compound promotes the reaction [Acrylamide results in increased protein lipidation], in PC12 Cells (PMID 33545342)
- the compound promotes the reaction [glycidamide results in increased protein lipidation], in PC12 Cells (PMID 33545342)
- the compound inhibits the reaction [Thioacetamide results in decreased translation], in Serum (PMID 29133031)
- [Doxorubicin co-treated with the compound] inhibits the reaction [Thioacetamide results in decreased translation], in Serum (PMID 29133031)

Compound: chloroquine diphosphate (MeSH C023676)
